Metabotropic glutamate receptor group III pathway
Source: PANTHER, through Pathway Commons. Organism: Homo sapiens.
Genes (69): ADCY10, ADCY2, ADCY7, CACNA1A, CACNA1B, CACNA1E, CACNB1, GNAI1, GNAI2, GNAI3, GNB1, GNB2, GNB3, GNB4, GNB5, GNG10, GNG3, GNG4, GNG5, GNG7, GNG8, GNGT2, GRIA1, GRIA2, GRIA3, GRIA4, GRIK1, GRIK2, GRIK3, GRIK4, GRIK5, GRIN1, GRIN2A, GRIN2B, GRIN2C, GRIN2D, GRIN3A, GRM1, GRM2, GRM3, GRM4, GRM5, GRM6, GRM7, GRM8, PRKACA, PRKACB, PRKACG, PRKAR1A, PRKAR1B, PRKAR2A, PRKAR2B, PRKX, SLC17A7, SLC1A1, SLC1A2, SLC1A3, SLC1A6, SLC1A7, SNAP23, SNAP25, SNAP29, STX1A, STX1B, VAMP1, VAMP2, VAMP3, VAMP8, VTI1A
Small molecules (5): 3',5'-cyclic AMP; ATP(4-); GTP(4-); calcium(2+); glutamate(2-)
The pairs below are inferred automatically from reactions and complexes. Any citations are for those, not for the pair itself.

Binary relations derived from the pathway's reactions:
- 3',5'-cyclic AMP affects PRKACA [PMID 17369818, 18784251, 18799465]; PRKACB, PRKAR1A, PRKAR1B [PMID 17369818, 18784251]; PRKACG, PRKAR2A, PRKAR2B, PRKX.
- calcium(2+) affects SNAP23 [PMID 18692471, 21762455, 23613522, 24319447, 25083866]; SNAP25, SNAP29, STX1A, STX1B, VAMP1, VAMP2, VAMP3, VAMP8, VTI1A.
- glutamate(2-) affects GNAI1, GNAI2, GNAI3, GNB1, GNB2, GNB3, GNB4, GNB5, GNG10, GNG3, GNG4, GNG5, GNG7, GNG8, GNGT2, GRIA1, GRIA2, GRIA3, GRIA4, GRIK1, GRIK2, GRIK3, GRIK4, GRIK5, GRIN1, GRIN2A, GRIN2B, GRIN2C, GRIN2D, GRIN3A, GRM1, GRM4, GRM5, GRM6, GRM7, GRM8, SLC17A7, SLC1A1, SLC1A2, SLC1A3, SLC1A6, SLC1A7.
- GTP(4-) affects ADCY10.
- Each of GNAI1, GNAI2, GNAI3, GNB1, GNB2, GNB3, GNB4, GNB5, GNG10, GNG3, GNG4, GNG5, GNG7, GNG8, GNGT2 changes the state of ADCY10.
- Each of PRKACA, PRKACB, PRKACG changes the state of CACNA1A, CACNA1B, CACNA1E; CACNB1 [PMID 10433257].
- Each of PRKAR1A, PRKAR1B, PRKAR2A, PRKAR2B, PRKX changes the state of CACNA1A, CACNA1B, CACNA1E, CACNB1.
- ATP(4-) is consumed under control of ADCY10, ADCY7 [PMID 1427768, 1677768, 2001286, 2114169, 3104109, 6328915 and 32 more]; ADCY2 [PMID 1677768, 2001286, 2114169, 3104109, 6328915, 7589461 and 19 more]; GRM2, GRM3.
- ATP(4-) is used to produce 3',5'-cyclic AMP.
- Each of ADCY10, ADCY2, ADCY7 controls production of 3',5'-cyclic AMP [PMID 7814360, 12834807, 14734786].
- Each of GRM2, GRM3 controls production of 3',5'-cyclic AMP.
- Found in complexes with one another: GNAI1, GRM4 [PMID 14734786].
- Found in complexes with one another: GNAI2, GRM4 [PMID 14734786].
- Found in complexes with one another: GNAI3, GRM4.
- Found in complexes with one another: GNB1, GRM4.
- Found in complexes with one another: GNB2, GRM4.
- Found in complexes with one another: GNB3, GRM4 [PMID 14734786].
- Found in complexes with one another: GNB4, GRM4.
- Found in complexes with one another: GNB5, GRM4 [PMID 14734786].
- Found in complexes with one another: GNG10, GRM4.
- Found in complexes with one another: GNG3, GRM4.
- Found in complexes with one another: GNG4, GRM4.
- Found in complexes with one another: GNG5, GRM4.
- Found in complexes with one another: GNG7, GRM4.
- Found in complexes with one another: GNG8, GRM4.
- Found in complexes with one another: GNGT2, GRM4 [PMID 14734786].
- Found in complexes with one another: GNAI1, GRM6 [PMID 14734786].
- Found in complexes with one another: GNAI2, GRM6 [PMID 14734786].
- Found in complexes with one another: GNAI3, GRM6.
- Found in complexes with one another: GNB1, GRM6.
- Found in complexes with one another: GNB2, GRM6.
- Found in complexes with one another: GNB3, GRM6 [PMID 14734786].
- Found in complexes with one another: GNB4, GRM6.
- Found in complexes with one another: GNB5, GRM6 [PMID 14734786].
- Found in complexes with one another: GNG10, GRM6.
- Found in complexes with one another: GNG3, GRM6.
- Found in complexes with one another: GNG4, GRM6.
- Found in complexes with one another: GNG5, GRM6.
- Found in complexes with one another: GNG7, GRM6.
- Found in complexes with one another: GNG8, GRM6.
- Found in complexes with one another: GNGT2, GRM6 [PMID 14734786].
- Found in complexes with one another: GNAI1, GRM7 [PMID 14734786].
- Found in complexes with one another: GNAI2, GRM7 [PMID 14734786].
- Found in complexes with one another: GNAI3, GRM7.
- Found in complexes with one another: GNB1, GRM7.
- Found in complexes with one another: GNB2, GRM7.
- Found in complexes with one another: GNB3, GRM7 [PMID 14734786].
- Found in complexes with one another: GNB4, GRM7.
- Found in complexes with one another: GNB5, GRM7 [PMID 14734786].
- Found in complexes with one another: GNG10, GRM7.
- Found in complexes with one another: GNG3, GRM7.
- Found in complexes with one another: GNG4, GRM7.
- Found in complexes with one another: GNG5, GRM7.
- Found in complexes with one another: GNG7, GRM7.
- Found in complexes with one another: GNG8, GRM7.
- Found in complexes with one another: GNGT2, GRM7 [PMID 14734786].
- Found in complexes with one another: GNAI1, GRM8 [PMID 14734786].
- Found in complexes with one another: GNAI2, GRM8 [PMID 14734786].
- Found in complexes with one another: GNAI3, GRM8.
- Found in complexes with one another: GNB1, GRM8.
- Found in complexes with one another: GNB2, GRM8.
- Found in complexes with one another: GNB3, GRM8 [PMID 14734786].
- Found in complexes with one another: GNB4, GRM8.
- Found in complexes with one another: GNB5, GRM8 [PMID 14734786].
- Found in complexes with one another: GNG10, GRM8.
- Found in complexes with one another: GNG3, GRM8.
- Found in complexes with one another: GNG4, GRM8.
- Found in complexes with one another: GNG5, GRM8.
- Found in complexes with one another: GNG7, GRM8.
- Found in complexes with one another: GNG8, GRM8.
- Found in complexes with one another: GNGT2, GRM8 [PMID 14734786].